Npm3 (MGI:MGI:894653)
Organism: Mus musculus
Type: Gene Ontology causal activity model

Annotated activities:
- Npm3 acts causally upstream of or within rRNA processing [direct assay: PMID 15596447]
- Npm3 acts causally upstream of or within rRNA transcription [direct assay: PMID 15596447]
- Npm3 has protein binding; input Npm1 [physical interaction: PMID 15596447]
Other statements:
- Npm3 (located in nucleolus) [direct assay: PMID 15596447]